Organism: Homo sapiens
Source: CORUM
Cell line: HeLa cells
Purification: affinity chromatography technology
Reference: PMID 9687515

Subunits (2):
- RAN (RAN, member RAS oncogene family): GTP-binding nuclear protein Ran
- IPO5 (importin 5): Importin-5

Complex: IPO5-RAN complex
The import receptor IPO5 binds ribosomal proteins only in the absence of RanGTP, i.e. in the cytoplasm, and releases them upon interaction with RanGTP which should happen in the nucleus where the RanGTP concentration is predicted to be high. In addition, NMDAR (N-methyl-D-aspartate receptor) signaling facilitates the IPO5-mediated nuclear import of CPEB3, a nucleocytoplasm-shuttling RNA-binding protein.
Synonyms: RANBP5-RanGTP complex
Functions: nucleus; cytoplasm; ribosomal protein import into nucleus
